Thiourea, a ROS Scavenger, Regulates Source-to-Sink Relationship to Enhance Crop Yield and Oil Content in Brassica juncea (L.)
Thiourea, a ROS Scavenger, Regulates Source-to-Sink Relationship to Enhance Crop Yield and Oil Content in Brassica juncea (L.). Manish Pandey, et al. PLoS One. 2013;8(9):e73921. PMC3776803, Figure 9

Overall, the study deals with the modulation of source (leaves) and sink (pods) strength under TU treatment. The key steps are depicted as red bold letters. The green and red arrows represent the increase and decrease in expression/activity of associated gene/protein, respectively. The broken green arrow represents the non-coordinated change. The TU mediated increased photosynthetic efficiency coupled with higher expression level of sugar transporter (TPT) and activities of FPBase and SPS provided building blocks for enhanced sucrose biosynthesis at cytoplasm. The SUT-4 dependent vacuolar sequestration and enhanced activities of INVs and SuSy further supported the sucrose synthesis through feed-forward regulation. After unloading at sink, the photoassimilates gets channelized towards ACC-mediated oil biosynthesis either through glycolytic or PEPC pathway. Abbreviations: 3PGA: 3-phosphogyyceric acid; ACC: acetyl CO-A carboxylase; AGPase: ADP-glucose pyrophosphorylase; cINV: cytosolic invertases; cwINV: cell wall bound invertases; DAHP: dihydroxy acetone phosphate; F-6-P: fructose-6-phosphate; F-1,6-bis P: fructose-1,6-bis phosphate; FBPase: fructose-1,6-bis phosphatase; G-6-P: glucose-6-phosphate; G-1-P: glucose-1-phosphate; G6PT: glucose-6-phosphate transporter; Gly-3-P: glyceraldehyde-3-phosphate; HPI: hexose phosphate isomerase; MAL: malate; MDH: malate dehydrogenase; OAA: oxaloacetate; PEP: phosphoenol pyruvate; PEPC: phosphoenol pyruvate carboxylase; ME: Malic enzyme; PGM: phosphoglucomutase; Pi: inorganic phosphate; PYR: pyruvate; Rubisco: ribulose-1,5-bisphosphate carboxylase/oxygenase; S6P: sucrose-6-phosphate; SPS: sucrose phosphate synthase; SuSy: sucrose synthase; SUT: sucrose transporter; TPI: triose phosphate isomerase; TPT: triose-phosphate transporter; Triose-P: triose phosphate; UDPG: UDP-glucose; vINV: vacuolar invertases; glucose; fructose.
